Reaction: 2 H(+) + 2 C-terminal proteinogenic amino-acid residue = an insulin B-chain + H2O
Mass and charge balanced.

The same reaction in each source database:
- MetaCyc: an insulin B-chain + H2O => 2 a peptide + 2 H+

Names: beta-lytic metalloendopeptidase
EC numbers: 3.4.24.32 (beta-lytic metalloendopeptidase)
Source identifiers: MetaCyc RXN-12866
MetaNetX MNXR117777
